An enzyme class
Reactions measured:
- 5-Formiminotetrahydrofolate <-> NH3 + 5,10-Methenyltetrahydrofolate

EC 4.3.1.4, formimidoyltetrahydrofolate cyclodeaminase (SABIO-RK enzyme)
Other names: 5-formimidoyltetrahydrofolate ammonia-lyase (cyclizing; 5,10-methenyltetrahydrofolate-forming); formiminotetrahydrofolate cyclodeaminase; 5-formimidoyltetrahydrofolate ammonia-lyase (cyclizing)
Class: Lyases > Carbon-nitrogen lyases > Ammonia-lyases